Ly6g6c (MGI:MGI:2148930)
Organism: Mus musculus
Type: Gene Ontology causal activity model

Annotated activities:
- Ly6g6c acts causally upstream of or within response to bacterium [PMID 23012479]